Automatic matches of the figure's words to Mus musculus gene names (unchecked): Pemt, pc, Ps

Caption: Synthesis of PE via the two major pathways in cells, the Kennedy pathway (ER) and the PSD reaction (mitochondria). The two parallel branches of the Kennedy pathway are the CDP-ethanolamine pathway and the CDP-choline pathway. The four precursors needed for these reactions are choline, ethanolamine, cytosine triphosphate (CTP), and diacylglycerol (DAG). PS is synthesized in the ER via two base-exchange reactions (PSS1 and PSS2). The enzyme PEMT methylates PE to PC. PE is decarboxylated in the inner mitochondrial membrane by PSD (Psd1). CDP: cytidyl diphosphate; CTP: cytidyltriphosphate; DAG: diacylglycerol.
Paper: Ethanolamine and Phosphatidylethanolamine: Partners in Health and Disease. Dhaval Patel, et al. Oxid Med Cell Longev. 2017;2017:4829180. PMC5529665, F2
Pathway figure: Synthesis of PE via the two major pathways in cells, the Kennedy pathway (ER) and the PSD reaction (mitochondria)
